Reaction: UTP + UMP + 6 H(+) = P(1),P(4)-bis(uridin-5'-yl) tetraphosphate + H2O
Mass and charge balanced.
Compounds:
- UTP (MNXM1101474; chebi:46398), C9H11N2O15P3, charge -4, SMILES O=C1C=CN([C@@H]2O[C@H](COP(=O)([O-])OP(=O)([O-])OP(=O)([O-])[O-])[C@@H](O)[C@H]2O)C(=O)N1
- UMP (MNXM1104823; chebi:57865), C9H11N2O9P, charge -2, SMILES O=C1C=CN([C@@H]2O[C@H](COP(=O)([O-])[O-])[C@@H](O)[C@H]2O)C(=O)N1
- H(+) (MNXM1; mnx:PROTON), H, charge 1, SMILES [H+]
- P(1),P(4)-bis(uridin-5'-yl) tetraphosphate (MNXM1106687; chebi:27791), C18H26N4O23P4, charge 0, SMILES O=C1C=CN([C@@H]2O[C@H](COP(=O)(O)OP(=O)(O)OP(=O)(O)OP(=O)(O)OC[C@H]3O[C@@H](N4C=CC(=O)NC4=O)[C@H](O)[C@@H]3O)[C@@H](O)[C@H]2O)C(=O)N1
- H2O (WATER; mnx:WATER), H2O, charge 0, SMILES [H]O[H]

The same reaction in each source database:
- KEGG: P1,P4-Bis(5'-uridyl) tetraphosphate + H2O <=> UTP + UMP
- ModelSEED: H2O + UppppU = UTP + H+ + UMP
- VMH: Water + P1,P4-Bis(5-uridyl) tetraphosphate; UppppU => 2 h + UTP + UMP

Names: P1,P4-bis(5'-uridyl)-tetraphosphate uridylohydrolase; R00969; bis(5'-nucleosyl)-tetraphosphatase (asymmetrical)
EC numbers: 3.6.1.17 (bis(5'-nucleosyl)-tetraphosphatase (asymmetrical))
Source identifiers: KEGG R00969, ModelSEED rxn00714, VMH UP4GH
MetaNetX MNXR106766
